Proposed model of bone marrow (BM) hematopoietic stem cell expansion by the inhibition of TC-PTP (1): In the absence of TC-PTP, HSCs in the BM secrete high amounts of IL-18
Inhibition of T Cell Protein Tyrosine Phosphatase Enhances Interleukin-18-Dependent Hematopoietic Stem Cell Expansion. Annie Bourdeau, et al. Stem Cells. 2013 Feb;31(2):293-304. PMC3593175, F7

Proposed model of bone marrow (BM) hematopoietic stem cell expansion by the inhibition of TC-PTP (1): In the absence of TC-PTP, HSCs in the BM secrete high amounts of IL-18. (2): IL-18 induces the secretion of IFN-γ and other pro-inflammatory cytokines by nearby cells. (3): This creates a local inflammation (4) leading to activation of Stat1. (5a): The Stat1 signaling pathway can induce the expansion of HSC. (5b): The increased production IFN-γ and other pro-inflammatory cytokines such as IL-12 further contribute to the expansion of HSC. (6): The cytokine milieu also induces increased expression of Sca-1 on the surface of HSC. The localized and temporary inflammatory state triggers a negative feedback mechanism to the HSC and induces the production of IL-18 binding protein (IL-18bp). (5c): The presence of IL-18bp and cytokines expands the number of HSC and (7) facilitates their migration to the periphery. Abbreviations: HSC, hematopoietic stem cell; IFN-γ, interferon-gamma; IL, interleukin.

Text mining of the figure suggests these Homo sapiens genes: STAT1, IL12B, IL18, IL12A
